sulfamethoxazole hydroxylamine
Sus scrofa, Comparative Toxicogenomics Database, MeSH C059873

Sulfamethoxazole hydroxylamine results in increased expression of protein:
- CALR, HSPA5 (PMID 16005169)

Sulfamethoxazole hydroxylamine results in increased cleavage of protein:
- CASP12 (PMID 16005169)

Sulfamethoxazole hydroxylamine results in decreased expression of protein:
- HSP90B1 (PMID 16005169)
